MNXR124041: beta-methylgalactoside:Na+ symport

Reaction: Na(+) (MNXM27) [side 1] + methyl beta-D-galactoside (MNXM3304) [side 1] = Na(+) (MNXM27) [side 2] + methyl beta-D-galactoside (MNXM3304) [side 2]
Mass and charge balanced. Transport between compartments.
Compounds:
- Na(+) (MNXM27; chebi:29101), Na, charge 1, SMILES [Na+]
- methyl beta-D-galactoside (MNXM3304; chebi:17540), C7H14O6, charge 0, SMILES CO[C@@H]1O[C@H](CO)[C@H](O)[C@H](O)[C@H]1O

The same reaction in each source database:
- MetaCyc TRANS-RXN0-520 (beta-methylgalactoside:Na+ symport): methyl-beta-D-galactoside [outside] + Na+ [outside] <=> methyl-beta-D-galactoside [inside] + Na+ [inside]
- ModelSEED rxn42571 (beta-methylgalactoside:Na+ symport): Na+ [outside] + Methyl beta-D-galactoside [outside] = Na+ [inside] + Methyl beta-D-galactoside [inside]
